Reaction: tetramethylated-mycocerosoyl-[mycocerosate synthase] (MNXM1090489) + 4 CO2 (MNXM13) + 8 NADP(+) (MNXM5) + 4 CoA (MNXM727276) + 4 H2O (WATER) = a long-chain fatty acyl-[mycocerosate synthase] (MNXM1090620) + 8 NADPH (MNXM738702) + 4 (R)-methylmalonyl-CoA (MNXM738783)
Not balanced or not checked.
Compounds:
- tetramethylated-mycocerosoyl-[mycocerosate synthase] (MNXM1090489; rheaG:12642)
- CO2 (MNXM13; chebi:16526), CO2, charge 0, SMILES O=C=O
- NADP(+) (MNXM5; chebi:58349), C21H25N7O17P3, charge -3, SMILES NC(=O)C1=CC=C[N+]([C@@H]2O[C@H](COP(=O)([O-])OP(=O)([O-])OC[C@H]3O[C@@H](N4C=NC5=C4N=CN=C5N)[C@H](OP(=O)([O-])[O-])[C@@H]3O)[C@@H](O)[C@H]2O)=C1
- CoA (MNXM727276; chebi:57287), C21H32N7O16P3S, charge -4, SMILES CC(C)(COP(=O)([O-])OP(=O)([O-])OC[C@H]1O[C@@H](N2C=NC3=C2N=CN=C3N)[C@H](O)[C@@H]1OP(=O)([O-])[O-])[C@@H](O)C(=O)NCCC(=O)NCCS
- H2O (WATER; mnx:WATER), H2O, charge 0, SMILES [H]O[H]
- a long-chain fatty acyl-[mycocerosate synthase] (MNXM1090620; rheaG:13239)
- NADPH (MNXM738702; chebi:57783), C21H26N7O17P3, charge -4, SMILES NC(=O)C1=CN([C@@H]2O[C@H](COP(=O)([O-])OP(=O)([O-])OC[C@H]3O[C@@H](N4C=NC5=C4N=CN=C5N)[C@H](OP(=O)([O-])[O-])[C@@H]3O)[C@@H](O)[C@H]2O)C=CC1
- (R)-methylmalonyl-CoA (MNXM738783; chebi:57326), C25H35N7O19P3S, charge -5, SMILES C[C@H](C(=O)[O-])C(=O)SCCNC(=O)CCNC(=O)[C@H](O)C(C)(C)COP(=O)([O-])OP(=O)([O-])OC[C@H]1O[C@@H](N2C=NC3=C2N=CN=C3N)[C@H](O)[C@@H]1OP(=O)([O-])[O-]

The same reaction in each source database:
- Rhea: a long-chain fatty acyl-[mycocerosate synthase] + 4 (R)-methylmalonyl-CoA + 8 NADPH + 12 H(+) = tetramethylated-mycocerosoyl-[mycocerosate synthase] + 4 CO2 + 8 NADP(+) + 4 CoA + 4 H2O

Names: mycocerosate synthase
EC numbers: 2.3.1.111 (mycocerosate synthase)
Source identifiers: Rhea 10588
MetaNetX MNXR165410
